MNXR180171: TR_met362_c_g

Reaction: (22R,23R)-22,23-dihydroxycampest-4-en-3-one [side 1] = (22R,23R)-22,23-dihydroxycampest-4-en-3-one [side 2]
Mass and charge balanced. Transport between compartments.
Compounds:
- (22R,23R)-22,23-dihydroxycampest-4-en-3-one (MNXM1371908; chebi:80402), C28H46O3, charge 0, SMILES CC(C)[C@H](C)[C@@H](O)[C@H](O)[C@@H](C)[C@H]1CC[C@H]2[C@@H]3CCC4=CC(=O)CC[C@]4(C)[C@H]3CC[C@]12C

The same reaction in each source database:
- ModelSEED rxn32489 (TR_met362_c_g): (22R,23R)-22,23-Dihydroxy-campest-4-en-3-one [inside] = (22R,23R)-22,23-Dihydroxy-campest-4-en-3-one [outside]
- ModelSEED rxn32493 (TR_met362_c_x): (22R,23R)-22,23-Dihydroxy-campest-4-en-3-one [inside] = (22R,23R)-22,23-Dihydroxy-campest-4-en-3-one [outside]
